A compound

[Properties]
  Formula: C30H34BrN5O15
  Exact mass: 783.1235
  Mol weight: 784.5195

[Classification]
  Natural toxins > Marine biotoxins > Others > Others

Name of this compound: Neosurugatoxin
KEGG compound C16761

[Cross-references]
  CAS: 80680-43-9
  PubChem: 96023285
  ChEBI: 80710
  NIKKAJI: J342.172D
